# Abeta40-Abeta42 oligomer

Organism: Homo sapiens
Source: CORUM
Cell line: cerebral cortex
Purification: coimmunoprecipitation
Reference: PMID 18568035

Size fractionation showed that Abeta oligomers, not monomers or fibrils, were responsible for inhibiting long-term potentiation (LTP), and an Abeta antibody prevented such inhibition (PMID: 15834427).

Subunits (1):
- APP (amyloid beta precursor protein): Amyloid-beta precursor protein

Synonyms: Amyloid-beta protein 40-42 oligomeric complex
Functions: amyloid-beta binding; memory; regulation of long-term neuronal synaptic plasticity; amyloid-beta complex; negative regulation of long-term synaptic potentiation
Disease: APP is involved in Alzheimer's disease.
Drugs: Aducanumab reduced brain amyloid-beta plaques in a time- and dose-dependent manner and a slowed decline in cognition in the high-dose treated group. It has been the first drug targeting the AD pathologic hallmark and has effectively reduced the clinical progression of the disease, however, was only effective in the mild or early stages of AD (PMID: 36775284).
